Organism: Homo sapiens

Ligands in cell-cell communication lists:
TOR2A (Torsin-2A): listed by ConnectomeDB2025, LIANA consensus, connectomeDB2020; secreted ligand; inferred from the human pair; PMID 30552345
GRN (Progranulin): listed by Qiao 2014

Receptor: ATP5F1B
Protein name: ATP synthase F(1) complex subunit beta, mitochondrial